Type: peptide

Targets:
Angiotensin-converting enzyme 2 [ACE2] (inhibitor, inhibition; pKi 9.1; human; PMID 37433017)
Angiotensin-converting enzyme 2 [ACE2] (inhibitor, inhibition; pKd 9.4; human; PMID 37433017)

Ligand: BCY15291